Pathway: coenzyme A biosynthesis
Organism: Aromatoleum aromaticum (strain DSM 19018 / LMG 30748 / EbN1) (Azoarcus sp. (strain EbN1))

Class: Cofactor biosynthesis

Sub-pathway: CoA from (R)-pantothenate
Step 1 of 5: Type III pantothenate kinase, gene coaX (AZOSEA23280), UniProt Q5P2L1, EC 2.7.1.33
  (R)-pantothenate + ATP = (R)-4'-phosphopantothenate + ADP + H(+) [RHEA:16373]
  Cofactors: NH4(+), K(+)
  Location: Cytoplasm
  Evidence for the pathway: by sequence model
Step 4 of 5: Phosphopantetheine adenylyltransferase, gene coaD (AZOSEA07580), UniProt Q5P730, EC 2.7.7.3
  (R)-4'-phosphopantetheine + ATP + H(+) = 3'-dephospho-CoA + diphosphate [RHEA:19801]
  Cofactors: Mg(2+)
  Location: Cytoplasm
  Evidence for the pathway: by sequence model
Step 5 of 5: Dephospho-CoA kinase, gene coaE (AZOSEA23250), UniProt Q5P2L4, EC 2.7.1.24
  3'-dephospho-CoA + ATP = ADP + CoA + H(+) [RHEA:18245]
  Location: Cytoplasm
  Function: Catalyzes the phosphorylation of the 3'-hydroxyl group of dephosphocoenzyme A to form coenzyme A.
  Evidence for the pathway: by sequence model
